tri-xylenyl phosphate
Homo sapiens, Comparative Toxicogenomics Database, MeSH C030408

Tri-xylenyl phosphate results in decreased activity of protein:
- KCNH2 (PMID 21362439)

Interactions in context:
- [IMOL S-140 co-treated with triphenyl phosphate co-treated with tris(chloroethyl)phosphate co-treated with diphenylcresyl phosphate co-treated with tert-butylphenyl diphenyl phosphate co-treated with tri-xylenyl phosphate] results in increased expression of CYP11A1 mRNA (PMID 38603619)
- [IMOL S-140 co-treated with triphenyl phosphate co-treated with tris(chloroethyl)phosphate co-treated with diphenylcresyl phosphate co-treated with tert-butylphenyl diphenyl phosphate co-treated with tri-xylenyl phosphate] results in increased expression of CYP19A1 mRNA (PMID 38603619)
- [IMOL S-140 co-treated with triphenyl phosphate co-treated with tris(chloroethyl)phosphate co-treated with diphenylcresyl phosphate co-treated with tert-butylphenyl diphenyl phosphate co-treated with tri-xylenyl phosphate] inhibits the reaction [Bucladesine results in increased expression of STAR mRNA] (PMID 38603619)
- [IMOL S-140 co-treated with triphenyl phosphate co-treated with tris(chloroethyl)phosphate co-treated with diphenylcresyl phosphate co-treated with tert-butylphenyl diphenyl phosphate co-treated with tri-xylenyl phosphate] results in increased expression of STAR mRNA (PMID 38603619)

Effects on cell and tissue processes:
- [IMOL S-140 co-treated with triphenyl phosphate co-treated with tris(chloroethyl)phosphate co-treated with diphenylcresyl phosphate co-treated with tert-butylphenyl diphenyl phosphate co-treated with tri-xylenyl phosphate] results in increased lipid droplet formation, in Granulosa Cells, Cell Line, Tumor, Lipid Droplets (PMID 38603619)
- [IMOL S-140 co-treated with triphenyl phosphate co-treated with tris(chloroethyl)phosphate co-treated with diphenylcresyl phosphate co-treated with tert-butylphenyl diphenyl phosphate co-treated with tri-xylenyl phosphate] results in decreased lysosome, in Granulosa Cells, Cell Line, Tumor, Lysosomes (PMID 38603619)
- [[IMOL S-140 co-treated with triphenyl phosphate co-treated with tris(chloroethyl)phosphate co-treated with diphenylcresyl phosphate co-treated with tert-butylphenyl diphenyl phosphate co-treated with tri-xylenyl phosphate] results in increased positive regulation of estradiol secretion] which results in increased secretion of Estradiol, in Granulosa Cells, Cell Line, Tumor, Lipid Droplets (PMID 38603619)
- [[IMOL S-140 co-treated with triphenyl phosphate co-treated with tris(chloroethyl)phosphate co-treated with diphenylcresyl phosphate co-treated with tert-butylphenyl diphenyl phosphate co-treated with tri-xylenyl phosphate] results in increased positive regulation of progesterone secretion] which results in increased secretion of Progesterone, in Granulosa Cells, Cell Line, Tumor, Lipid Droplets (PMID 38603619)
